Automatic matches of the figure's words to Homo sapiens gene names (unchecked): G6PD, GPI, GPD2, DLD, DLAT

Caption: Reconstructed fatty acid synthesis pathway of ST7-B. The fatty acid synthesis pathway of ST7-B was mapped via the KEGG database based on Saccharomyces cerevisiae and Entamoeba histolytica
Paper: Lipid Accumulation in Blastocystis Increases Cell Damage in Co-Cultured Cells. Chen-Chieh Liao, et al. Microorganisms. 2023 Jun;11(6). PMC10305000, F6
Pathway figure: Reconstructed fatty acid synthesis pathway of ST7-B
